Desferrioxamine G1
KEGG compound C23093

## Properties
- Formula: C27H50N6O10
- Exact mass: 618.3588
- Mol weight: 618.72

## Pathways
- Biosynthesis of various siderophores (map00975)
- Metabolic pathways (map01100)
- Biosynthesis of secondary metabolites (map01110)

## Modules
- Deferoxamine biosynthesis, lysine => deferoxamine E/B (M01053)

## Cross-references
- PubChem: 520621135
